Automatic matches of the figure's words to Homo sapiens gene names (unchecked): CDH1, ZEB1, STAT3, BCL2, BAX

Caption: Possible diagram of the role of oral bacterial infection in oral cancer formation. Extracellular bacteria secrete FadA, activating the β‐catenin signaling and sequentially causing oncogenes like MYC, JAK1, and STAT activation. These oncogenes simultaneously inhibit apoptosis by activating anti‐apoptotic signaling, including Akt and Jak‐stat pathways, with increasing Bcl2/Bax ratio. Intracellular bacteria activate tumor suppressor proteins p38 and p53, which elevate MMP‐1 and MMP‐9 and regulate CDK to enhance cell proliferation and inhibit apoptosis. Moreover, bacteria cause cytokine storms via activating inflammatory cytokines, such as interleukin 1β (IL‐1β), IL‐6, IL‐17, IL‐23, and TNF‐α and damage DNA by activating oxidative stress, resulting in oral carcinoma
Paper: A Narrative Review on Unravelling Bacterial‐Mediated Carcinogenesis and Possible Alternative Treatment Strategies. Md Sohel, et al. Biomed Res Int. 2026;2026(NA). PMC13054683, F6
Pathway figure: Possible diagram of the role of oral bacterial infection in oral cancer formation
